Fructose and mannose metabolism; rn01120 Microbial metabolism in diverse environments in Acinetobacter baumannii ATCC 19606 = CIP 70.34 = JCM 6841
Subsystem of Curated model of A. baumannii ATCC 19606 (BioModels MODEL2406250008), a genome-scale metabolic model of Acinetobacter baumannii ATCC 19606 = CIP 70.34 = JCM 6841. It holds 1 reaction and 1 gene.

1. L-Fuculose-1-phosphate lactaldehyde-lyase, EC 4.1.2.17
   L-Fuculose 1-phosphate <=> Glycerone phosphate + (S)-Lactaldehyde  (cytoplasm)
   Genes: PROKKA_00907